Ortholog: protein RUNKEL
KEGG ortholog K28092
Symbol: RUK

[Genes in model organisms]
- Arabidopsis thaliana (thale cress): AT5G18700
- Oryza sativa japonica (Japanese rice): 4326239
